iMM904: Cysteine Metabolism
Organism: Saccharomyces cerevisiae S288C
10 reactions and 10 genes.

1. 2 hydroxybutyrate cotransport with proton (2HBt2)
   2 Hydroxybutyrate [extracellular space] + H+ [extracellular space] ⇌ 2 Hydroxybutyrate [cytosol] + H+ [cytosol]
   MetaNetX MNXR141019

2. 2 HydroxybutyrateNAD oxidoreductase (2HBO), EC 1.1.1.27
   2 Hydroxybutyrate + NAD+ ⇌ 2-Oxobutanoate + H+ + NADH  (cytosol)
   Rhea 36371, 36372; KEGG R01000; MetaNetX MNXR139020

3. Sulfate adenylyltransferase  ADP (SLFAT), EC 2.7.7.5
   ADP + H+ + Sulfate ⇌ Adenosine 5'-phosphosulfate + Phosphate  (cytosol)
   Genes: APA1
   Rhea 16530, 16532; KEGG R00530; MetaNetX MNXR104444

4. Adenylyl-sulfate kinase (ADSK), EC 2.7.1.25
   Adenosine 5'-phosphosulfate + ATP → ADP + H+ + 3'-Phosphoadenylyl sulfate  (cytosol)
   Genes: MET14
   Rhea 24155, 24152; KEGG R00509; MetaNetX MNXR95159

5. Phosphoadenylyl-sulfate reductase (thioredoxin) (PAPSR), EC 1.8.4.8
   3'-Phosphoadenylyl sulfate + Reduced thioredoxin → 2 H+ + Adenosine 3',5'-bisphosphate + Sulfite + Oxidized thioredoxin  (cytosol)
   Genes: (MET16 and TRX1) or (MET16 and TRX2)
   KEGG R02021; MetaNetX MNXR102376

6. 3',5'-bisphosphate nucleotidase (BPNT), EC 3.1.3.7, 3.1.3.97
   H2O + Adenosine 3',5'-bisphosphate → AMP + Phosphate  (cytosol)
   Genes: MET22
   Rhea 10041, 10040; KEGG R00188; MetaNetX MNXR96321

7. Sulfite reductase (NADPH2) (SULR), EC 1.8.1.2
   5 H+ + 3 NADPH + Sulfite ⇌ 3 H2O + Hydrogen sulfide + 3 NADP+  (cytosol)
   Genes: MET10 or MET5
   Rhea 13802, 13803; KEGG R00858; MetaNetX MNXR104650

8. Cysteine synthase (CYSS), EC 2.5.1.47, 2.5.1.65
   O-Acetyl-L-serine + Hydrogen sulfide → Acetate + L-Cysteine + H+  (cytosol)
   Genes: MCY1
   Rhea 14829, 14831; KEGG R00897; MetaNetX MNXR97007

9. Sulfate adenylyltransferase (SADT), EC 2.7.7.4
   ATP + H+ + Sulfate → Adenosine 5'-phosphosulfate + Diphosphate  (cytosol)
   Genes: MET3
   Rhea 18135, 18134; KEGG R00529; MetaNetX MNXR104240

10. Serine O-acetyltransferase (SERAT), EC 2.3.1.30
   Acetyl-CoA + L-Serine → O-Acetyl-L-serine + CoA  (cytosol)
   Rhea 24560, 24563; KEGG R00586; MetaNetX MNXR104275